TRGV3
Organism: Homo sapiens
Identifier: P03979
Protein name: T cell receptor gamma variable 3

Regulation collected from pathway and interaction resources:
FOXP3 (Forkhead box protein P3) regulates transcription of TRGV3 [HTRIdb; PMID 20554955]

Intercellular roles and location: extracellular, plasma membrane, receptor